Working model of FMDV 3A regulation of the G3BP1-mediated RLH signaling pathway
Foot-and-Mouth Disease Virus 3A Protein Causes Upregulation of Autophagy-Related Protein LRRC25 To Inhibit the G3BP1-Mediated RIG-Like Helicase-Signaling Pathway. Wenping Yang, et al. J Virol. 2020 Apr;94(8):e02086-19. PMC7108857, F10

Working model of FMDV 3A regulation of the G3BP1-mediated RLH signaling pathway. Following FMDV infection, 3A, LRRC25, G3BP1, and RIG-I/MDA5 formed a complex. 3A inhibited the expression of G3BP1 by upregulating the expression of LRRC25, which resulted in a reduction in the expression of RIG-I and MDA5. Ultimately, this reduced the production of IFN-β.

Text mining of the figure suggests these Homo sapiens genes: LRRC25, G3BP1, TRAF6, TBK1, IRF3
